iLB1027_lipid: Amino acid metabolism: Valine, Leucine and Isoleucine biosynthesis
Organism: Phaeodactylum tricornutum CCAP 1055/1
23 reactions and 15 genes.

reaction | equation | compartment | EC | gene rule | PMID
THRD_Lm: L threonine deaminase  mitochondrial | L-Threonine => 2-Oxobutanoate + Ammonium | mitochondria | 4.3.1.19 | TDH [PHATRDRAFT_49047] or PHATRDRAFT_19518 | -
PPATDh: Pyruvate:pyruvate acetaldehydetransferase (decarboxylating), chloroplast | H+ + 2 Pyruvate => (S)-2-Acetolactate + CO2 | chloroplast | 2.2.1.6 | PHATRDRAFT_37341 | -
DMORh: 2,3-Dihydroxy-3-methylbutanoate:NADP+ oxidoreductase (isomerizing), chloroplast | (S)-2-Acetolactate + H+ + NADPH => (R)-2,3-Dihydroxy-3-methylbutanoate + NADP+ | chloroplast | 1.1.1.86, 1.1.1.383 | PHATRDRAFT_30967 or PHATRDRAFT_draft348 | -
DHAD_3mob_h: Dihydroxy-acid dehydratase, 3-Methyl-2-oxobutanoate, chloroplast | (R)-2,3-Dihydroxy-3-methylbutanoate => 3-Methyl-2-oxobutanoate + H2O | chloroplast | 4.2.1.9 | PHATRDRAFT_20547 | -
IPPSh: 2-isopropylmalate synthase, chloroplast | 3-Methyl-2-oxobutanoate + Acetyl-CoA + H2O => 3-Carboxy-3-hydroxy-4-methylpentanoate + CoA + H+ | chloroplast | 2.3.3.13 | PHATRDRAFT_44618 | -
IMPHL_1_h: 2-Isopropylmalate hydro-lyase | 3-Carboxy-3-hydroxy-4-methylpentanoate => 2-Isopropylmaleate + H2O | chloroplast | - | PHATRDRAFT_24772 | -
IMPHL_2_h: 2-Isopropylmalate hydro-lyase | 2-Isopropylmaleate + H2O => 3-Carboxy-2-hydroxy-4-methylpentanoate | chloroplast | - | PHATRDRAFT_24772 | -
IMPDH_h: 3-isopropylmalate dehydrogenase | 3-Carboxy-2-hydroxy-4-methylpentanoate + NAD+ => 3-Carboxy-4-methyl-2-oxopentanoate + H+ + NADH | chloroplast | - | IPMDH [PHATRDRAFT_20934] | -
BCTA_val_h: Branched-chain-amino-acid transaminase, valine forming, chloroplast | 2-Oxoglutarate + L-Valine <=> 3-Methyl-2-oxobutanoate + L-Glutamate | chloroplast | 2.6.1.42, 2.6.1.6 | PHATRDRAFT_10779 | -
BCTAh: Branched-chain-amino-acid transaminase, chloroplast | (S)-3-Methyl-2-oxopentanoate + L-Glutamate <=> 2-Oxoglutarate + L-Isoleucine | chloroplast | 2.6.1.42 | PHATRDRAFT_10779 | -
BCTA_glu_h: Branched-chain-amino-acid transaminase, glutamate forming, chloroplast | 2-Oxoglutarate + L-Leucine <=> 4-Methyl-2-oxopentanoate + L-Glutamate | chloroplast | 2.6.1.42, 2.6.1.6, 2.6.1.67 | PHATRDRAFT_10779 | -
POXAAT_h: Pyruvate:2-oxobutanoate acetaldehydetransferase (decarboxylating) | 2-Oxobutanoate + H+ + Pyruvate => (S)-2-Aceto-2-hydroxybutanoate + CO2 | chloroplast | - | PHATRDRAFT_37341 | -
KARI: Ketol-acid reductoisomerase | (S)-2-Aceto-2-hydroxybutanoate <=> (R)-3-Hydroxy-3-methyl-2-oxopentanoate | chloroplast | 1.1.1.86, 5.4.99.3 | PHATRDRAFT_30967 or PHATRDRAFT_draft348 | -
KARI_23dhmp: Ketol-acid reductoisomerase, (R)-2,3-Dihydroxy-3-methylpentanoate forming | (R)-3-Hydroxy-3-methyl-2-oxopentanoate + H+ + NADPH => (R)-2,3-Dihydroxy-3-methylpentanoate + NADP+ | chloroplast | 1.1.1.86 | PHATRDRAFT_30967 or PHATRDRAFT_draft348 | -
DHADh: Dihydroxy-acid dehydratase, chloroplast | (R)-2,3-Dihydroxy-3-methylpentanoate => (S)-3-Methyl-2-oxopentanoate + H2O | chloroplast | 4.2.1.9 | PHATRDRAFT_20547 | -
ILETAm: Isoleucine transaminase  mitochondrial | 2-Oxoglutarate + L-Isoleucine <=> (S)-3-Methyl-2-oxopentanoate + L-Glutamate | mitochondria | 2.6.1.42 | PHATRDRAFT_43697 | -
LEUTAm: Leucine transaminase  mitochondrial | 2-Oxoglutarate + L-Leucine <=> 4-Methyl-2-oxopentanoate + L-Glutamate | mitochondria | 2.6.1.42, 2.6.1.6, 2.6.1.67 | PHATRDRAFT_43697 | -
VALTAim: Valine transaminase  mitochondiral | 2-Oxoglutarate + L-Valine <=> 3-Methyl-2-oxobutanoate + L-Glutamate | mitochondria | 2.6.1.42, 2.6.1.6 | PHATRDRAFT_43697 | -
OMCDCm: 2 oxo 4 methyl 3 carboxypentanoate decarboxylation | 3-Carboxy-4-methyl-2-oxopentanoate + H+ => 4-Methyl-2-oxopentanoate + CO2 | mitochondria | 1.1.1.85 | - | -
ACLSm: Acetolactate synthase  mitochondrial | H+ + 2 Pyruvate => (S)-2-Acetolactate + CO2 | mitochondria | 2.2.1.6 | PHATRDRAFT_54355 | -
ILETA2: Branched-chain-amino-acid transaminase | (S)-3-Methyl-2-oxopentanoate + L-Glutamate <=> 2-Oxoglutarate + L-Isoleucine | cytosol | - | PHATRDRAFT_28585 or PHATRDRAFT_draft1517 or PHATRDRAFT_32849 | -
LEUTA: Leucine transaminase | 2-Oxoglutarate + L-Leucine <=> 4-Methyl-2-oxopentanoate + L-Glutamate | cytosol | 2.6.1.42, 2.6.1.6, 2.6.1.67 | PHATRDRAFT_28585 or PHATRDRAFT_draft1517 or PHATRDRAFT_32849 | -
VALTA: Valine transaminase | 2-Oxoglutarate + L-Valine <=> 3-Methyl-2-oxobutanoate + L-Glutamate | cytosol | 2.6.1.42, 2.6.1.6 | PHATRDRAFT_28585 or PHATRDRAFT_draft1517 or PHATRDRAFT_32849 | -